succinate-semialdehyde dehydrogenase (NAD+)
EC 1.2.1.24
Class: Oxidoreductases > Acting on the aldehyde or oxo group of donors > With NAD+ or NADP+ as acceptor
Systematic name: succinate-semialdehyde:NAD+ oxidoreductase
Also called: succinate semialdehyde dehydrogenase (NAD+); succinic semialdehyde dehydrogenase (NAD+); succinyl semialdehyde dehydrogenase (NAD+); succinate semialdehyde:NAD+ oxidoreductase

[Reaction]
* succinate semialdehyde + NAD+ + H2O = succinate + NADH + 2 H+

[Reactions in KEGG]
* Succinate semialdehyde + NAD+ + H2O <=> Succinate + NADH + H+ (R00713)

[Substrates]
* succinate semialdehyde; NAD+; H2O

[Products]
* succinate; NADH; H+

[Pathways]
* Alanine, aspartate and glutamate metabolism (map00250)
* Butanoate metabolism (map00650)
* Nicotinate and nicotinamide metabolism (map00760)
* Metabolic pathways (map01100)

[Comment]
* This enzyme participates in the degradation of glutamate and 4-aminobutyrate. It is similar to EC 1.2.1.79 [succinate-semialdehyde dehydrogenase (NADP+)], and EC 1.2.1.16 [succinate-semialdehyde dehydrogenase (NAD(P)+)], but is specific for NAD+.

[Orthologs]
* succinate-semialdehyde dehydrogenase (ALDH5A1, K00139): human ALDH5A1
* succinate-semialdehyde dehydrogenase (sad, K08324): E. coli sad
* succinate-semialdehyde dehydrogenase, mitochondrial (SSADH, K17761): Arabidopsis ALDH5F1

[History]
* EC 1.2.1.24 created 1972, modified 2010

[References]
* ALBERS RW and KOVAL GJ. Succinic semialdehyde dehydrogenase: purification and properties of the enzyme from monkey brain. Biochim Biophys Acta 52:29-35 (1961) PMID:13860092
* Ryzlak MT and Pietruszko R. Human brain "high Km" aldehyde dehydrogenase: purification, characterization, and identification as NAD+ -dependent succinic semialdehyde dehydrogenase. Arch Biochem Biophys 266:386-96 (1988) PMID:3190233
* Busch KB and Fromm H. Plant succinic semialdehyde dehydrogenase. Cloning, purification, localization in mitochondria, and regulation by adenine nucleotides. Plant Physiol 121:589-97 (1999) PMID:10517851
